Organism: Halorubrum lacusprofundi (strain ATCC 49239 / DSM 5036 / JCM 8891 / ACAM 34)

Sub-pathway: 5-aminolevulinate from L-glutamyl-tRNA(Glu)
Step 2 of 2: Glutamate-1-semialdehyde 2,1-aminomutase, gene hemL (Hlac_2622), UniProt B9LTZ9, EC 5.4.3.8
  (S)-4-amino-5-oxopentanoate = 5-aminolevulinate [RHEA:14265]
  Cofactors: pyridoxal 5'-phosphate
  Location: Cytoplasm
  Evidence for the pathway: by sequence model

Pathway: protoporphyrin-IX biosynthesis (porphyrin-containing compound metabolism) in Halorubrum lacusprofundi (strain ATCC 49239 / DSM 5036 / JCM 8891 / ACAM 34).
